Operon: znuA
Organism: Escherichia coli K-12 MG1655
Source: RegulonDB 14.5
Location: 1941651-1942583, reverse strand
Promoter sequences: the transcription start is the capital letter

Genes in order:
1. znuA (b1857): Zn2+ ABC transporter periplasmic binding protein

Transcription units:
- znuA, from promoter znuAp (sigma38), start -78 from znuA, sequence gaggacgcggcgttggccaaaagaaaccgagacattttccagggaaaccagacttgtcatGttaattttagtcttgcagta; activated by OxyR; repressed by Zur-Zn2+. Weak evidence, PMID 9680209, 32385082.
